Reaction: butanoyl-CoA (MNXM1104300) + (R)-carnitine (MNXM1105737) = O-butanoyl-(R)-carnitine (MNXM65151) + CoA (MNXM727276)
Mass and charge balanced.
Compounds:
- butanoyl-CoA (MNXM1104300; chebi:57371), C25H38N7O17P3S, charge -4, SMILES CCCC(=O)SCCNC(=O)CCNC(=O)[C@H](O)C(C)(C)COP(=O)([O-])OP(=O)([O-])OC[C@H]1O[C@@H](N2C=NC3=C2N=CN=C3N)[C@H](O)[C@@H]1OP(=O)([O-])[O-]
- (R)-carnitine (MNXM1105737; chebi:16347), C7H15NO3, charge 0, SMILES C[N+](C)(C)C[C@H](O)CC(=O)[O-]
- O-butanoyl-(R)-carnitine (MNXM65151; chebi:21949), C11H21NO4, charge 0, SMILES CCCC(=O)O[C@H](CC(=O)[O-])C[N+](C)(C)C
- CoA (MNXM727276; chebi:57287), C21H32N7O16P3S, charge -4, SMILES CC(C)(COP(=O)([O-])OP(=O)([O-])OC[C@H]1O[C@@H](N2C=NC3=C2N=CN=C3N)[C@H](O)[C@@H]1OP(=O)([O-])[O-])[C@@H](O)C(=O)NCCC(=O)NCCS

The same reaction in each source database:
- BiGG: Coenzyme A + Butyryl carnitine = Butanoyl-CoA + L-Carnitine
- BiGG: L-Carnitine + Butanoyl-CoA = Coenzyme A + Butyryl carnitine
- BiGG: Coenzyme A + Butyryl carnitine = L-Carnitine + Butanoyl-CoA
- MetaCyc: butanoyl-CoA + L-carnitine => O-butanoyl-L-carnitine + coenzyme A
- Rhea: butanoyl-CoA + (R)-carnitine = O-butanoyl-(R)-carnitine + CoA
- SABIO-RK: L-Carnitine + Butanoyl-CoA = Coenzyme A + O-Butanoylcarnitine
- ModelSEED: Butyryl-CoA + Carnitine = CoA + O-butanoyl-L-carnitine

Names: Production of butyrylcarnitine; Transport of butyryl carnitine in the mitochondrial matrix for final hydrolysis; Esterification of Butyrylcoa to Butyrylcarnitine for Transport; carnitine O-acetyltransferase
EC numbers: 2.3.1.7 (carnitine O-acetyltransferase)
Source identifiers: BiGG C40CPT1, BiGG C4CRNCPT2, BiGG C4x, MetaCyc RXN-18368, Rhea 44980, SABIO-RK 6699, ModelSEED rxn45929
MetaNetX MNXR186586
